Pathway: butanoate metabolism
Organism: Clostridium beijerinckii (strain ATCC 51743 / NCIMB 8052) (Clostridium acetobutylicum)

Class: Lipid metabolism

Member: Butyrate kinase, gene buk (Cbei_0204), UniProt Q05619, EC 2.7.2.7
  butanoate + ATP = butanoyl phosphate + ADP [RHEA:13585]
  Location: Cytoplasm
Member: Phosphate butyryltransferase, gene ptb (Cbei_0203), UniProt Q05624, EC 2.3.1.19
  butanoyl-CoA + phosphate = butanoyl phosphate + CoA [RHEA:20892]
